Relations of Homo sapiens PPM1B in HumanCyc, through Pathway Commons
The pairs below are inferred automatically from reactions and complexes. Any citations are for those, not for the pair itself.

PPM1B catalyses a step that precedes the step catalysed by GALNT1 [PMID 7592619, 8690719]; GALNT10; GALNT11; GALNT12; GALNT13; GALNT14; GALNT15; GALNT16; GALNT17; GALNT18; GALNT2; GALNT3; GALNT4; GALNT5; GALNT6; GALNT7; GALNT8; GALNT9; GALNTL6; OGT [PMID 2137449]; SELENOO [PMID 30270044].